estrone sulfate
Mus musculus, Comparative Toxicogenomics Database, MeSH C017296

Interactions in context:
- SLC10A6 protein results in increased transport of estrone sulfate (PMID 23562556)
- estrone sulfate inhibits the reaction [SLC22A19 protein results in increased uptake of ochratoxin A] (PMID 15068970)
- 2,4-Dichlorophenoxyacetic Acid inhibits the reaction [SLC22A20 protein results in increased uptake of estrone sulfate] (PMID 16478971)
- Glutarates promotes the reaction [SLC22A20 protein results in increased uptake of estrone sulfate] (PMID 16478971)
- ochratoxin A inhibits the reaction [SLC22A20 protein results in increased uptake of estrone sulfate] (PMID 16478971)
- p-Aminohippuric Acid inhibits the reaction [SLC22A20 protein results in increased uptake of estrone sulfate] (PMID 16478971)
- Penicillin G inhibits the reaction [SLC22A20 protein results in increased uptake of estrone sulfate] (PMID 16478971)
- Probenecid inhibits the reaction [SLC22A20 protein results in increased uptake of estrone sulfate] (PMID 16478971)
- Salicylates inhibits the reaction [SLC22A20 protein results in increased uptake of estrone sulfate] (PMID 16478971)
- SLC22A20 protein results in increased uptake of estrone sulfate (PMID 16478971)
- Uric Acid inhibits the reaction [SLC22A20 protein results in increased uptake of estrone sulfate] (PMID 16478971)
- estrone sulfate inhibits the reaction [SLC22A27 protein alternative form results in increased uptake of Carnitine] (PMID 20332632)
- SLC22A8 protein results in increased uptake of estrone sulfate (PMID 15100168)
- SLCO1A1 protein affects the uptake of estrone sulfate (PMID 21561886)
- SLCO1A4 protein affects the uptake of estrone sulfate (PMID 21561886)
- [[Oxygen deficiency co-treated with Oxygen] results in increased expression of SULT1E1 protein] which results in increased abundance of estrone sulfate (PMID 25922074)
